Pathway figure: Schematic diagram depicting the miRNA signaling pathways activated by aldosterone through the MR
Paper: Potential of Modulating Aldosterone Signaling and Mineralocorticoid Receptor with microRNAs to Attenuate Diabetic Kidney Disease. Shinji Hagiwara, et al. Int J Mol Sci. 2024 Jan;25(2). PMC10815168, F1
Candidate Homo sapiens genes, from OCR of the figure and alias matching: ELAVL1, WNK1, HSD11B2, MIR802, CAMK2B, SGK1, TUG1, CAV1, ITSN2, ITSN1, SMAD7, PTEN, TIMP3

Caption: A schematic diagram depicting the miRNA signaling pathways activated by aldosterone through the MR. These miRNAs impact different aspects of the aldosterone and MR pathway and subsequent molecular processes, which affect sodium balance, ion transport, and the regulation of fibrosis. Red lines represent enhanced expression, whereas blue arrows denote repression. Several miRNAs induced by aldosterone might provide negative feedback to regulate components of the RAAS signaling pathway. MR, mineralocorticoid receptor; ROMK, renal outer medullary potassium; ENaC, epithelial sodium channel; ECM, extracellular matrix; EMT, epithelial–mesenchymal transition
